# Trimeprazine tartrate (USP)
KEGG drug D02245
Also called: Alimemazine tartrate (JP18); Alimezine (TN)

## Properties
* Formula: (C18H22N2S)2. C4H6O6
* Exact mass: 746.3172
* Mol weight: 746.98

## Efficacy
* Antiallergic, Antipruritic, H1 receptor antagonist

## Targets
* HRH1

## Pathways of the targets
* Neuroactive ligand-receptor interaction (hsa04080)
* Inflammatory mediator regulation of TRP channels (hsa04750)

## Class
* Anti-allergic agent
* DG01557  Histamine receptor antagonist
* DG01482  Histamine receptor H1 antagonist

## Classification
* Anatomical Therapeutic Chemical (ATC) classification > R RESPIRATORY SYSTEM > R06 ANTIHISTAMINES FOR SYSTEMIC USE > R06A ANTIHISTAMINES FOR SYSTEMIC USE > R06AD Phenothiazine derivatives > R06AD01 Alimemazine
* Therapeutic category of drugs in Japan > 4  Agents affecting cellular function > 44  Allergic agents > 441  Antihistamines > 4413  Phenothiazines
* Risk category of Japanese OTC drugs > Second-class OTC drugs > Inorganic and organic chemicals > Alimemazine
* Risk category of Japanese OTC drugs > Third-class OTC drugs > Inorganic and organic chemicals > Alimemazine
* Drug groups > Anti-allergic agent > DG01557  Histamine receptor antagonist > DG01482  Histamine receptor H1 antagonist > DG01101  Alimemazine
* Drug classes > Anti-allergic agent > DG01482  Histamine receptor H1 antagonist
* Target-based classification of drugs > G Protein-coupled receptors > Rhodopsin family > Histamine > HRH1
* Drugs listed in the Japanese Pharmacopoeia > Chemicals

## Comment
* Phenothiazine derivative
* Therapeutic category: 4413
* ATC code: R06AD01
* Chemical structure group: DG01101
* Product (DG01101): D02245<JP>

## Cross-references
* CAS: 4330-99-8
* PubChem: 7849304
* LigandBox: D02245
* NIKKAJI: J220.246H J252.775H
